# TAS2R46
Class: G protein-coupled receptor
Family: Taste 2 receptors
Genes: human TAS2R46

Ligands:
1. Approved drug: colchicine (agonist; pEC50 2.8; human; PMID 20022913)
2. L-Trp-Trp-Trp (agonist; human; PMID 23214402)
3. absinthin (agonist; pEC50 5.0; human; PMID 17595105)
4. amarogentin (agonist; pEC50 4.2; human; PMID 26406243)
5. andrographolide (agonist; pEC50 4.9; human; PMID 26406243)
6. bengalensol (agonist; pEC50 4.9; human; PMID 32437139)
7. denatonium (agonist; pEC50 3.6; human; PMID 20022913)
8. grosheimin (agonist; pEC50 5.2; human; PMID 26406243)
9. lactucopicrin (agonist; pEC50 6.5; human; PMID 36601079)
10. oligoporin D (agonist; pEC50 5.8; human; PMID 39945763)
11. picrotoxinin (agonist; pEC50 4.2; human; PMID 17595105)
12. strychnine (agonist; pEC50 6.4; human; PMID 17595105)
13. taurolithocholic acid-3-sulphate (agonist; human; PMID 37286811)
14. 3β-hydroxydihydrocostunolide (antagonist; pIC50 5.3; human; PMID 21994393)